# dTDP-L-oleandrosyltransferase
KEGG ortholog K14375
Symbol: aveBI
EC: 2.4.1.-

## Reactions catalysed
* Avermectin B2a aglycone + dTDP-L-oleandrose <=> Avermectin B2a monosaccharide + dTDP (R06484)
* Avermectin B2a monosaccharide + dTDP-L-oleandrose <=> Avermectin B2a + dTDP (R06485)
* Avermectin A2a aglycone + dTDP-L-oleandrose <=> Avermectin A2a monosaccharide + dTDP (R06486)
* Avermectin A2a monosaccharide + dTDP-L-oleandrose <=> Avermectin A2a + dTDP (R06487)
* Avermectin B1a aglycone + dTDP-L-oleandrose <=> Avermectin B1a monosaccharide + dTDP (R06488)
* Avermectin B1a monosaccharide + dTDP-L-oleandrose <=> Avermectin B1a + dTDP (R06489)
* Avermectin A1a aglycone + dTDP-L-oleandrose <=> Avermectin A1a monosaccharide + dTDP (R06490)
* Avermectin A1a monosaccharide + dTDP-L-oleandrose <=> Avermectin A1a + dTDP (R06491)
* Avermectin B2b aglycone + dTDP-L-oleandrose <=> Avermectin B2b monosaccharide + dTDP (R06492)
* Avermectin B2b monosaccharide + dTDP-L-oleandrose <=> Avermectin B2b + dTDP (R06493)
* Avermectin A2b aglycone + dTDP-L-oleandrose <=> Avermectin A2b monosaccharide + dTDP (R06494)
* Avermectin A2b monosaccharide + dTDP-L-oleandrose <=> Avermectin A2b + dTDP (R06495)
* Avermectin B1b aglycone + dTDP-L-oleandrose <=> Avermectin B1b monosaccharide + dTDP (R06496)
* Avermectin B1b monosaccharide + dTDP-L-oleandrose <=> Avermectin B1b + dTDP (R06497)
* Avermectin A1b aglycone + dTDP-L-oleandrose <=> Avermectin A1b monosaccharide + dTDP (R06498)
* Avermectin A1b monosaccharide + dTDP-L-oleandrose <=> Avermectin A1b + dTDP (R06499)

## Pathways
* Biosynthesis of 12-, 14- and 16-membered macrolides (map00522)
* Type I polyketide structures (map01052)
* Metabolic pathways (map01100)
* Biosynthesis of secondary metabolites (map01110)

## Modules
* Avermectin biosynthesis, 2-methylbutanoyl-CoA/isobutyryl-CoA => 6,8a-Seco-6,8a-deoxy-5-oxoavermectin 1a/1b aglycone => avermectin A1a/B1a/A1b/B1b (M00777)

## Functional classification
* KEGG Orthology (KO) > Brite Hierarchies > Protein families: metabolism > Polyketide biosynthesis proteins
* Polyketide biosynthesis proteins > Polyketide tailoring proteins > Glycosyltransferase

## Cross-references
* CAZy: GT1

## References
* Ikeda H et al. Organization of the biosynthetic gene cluster for the polyketide anthelmintic macrolide avermectin in Streptomyces avermitilis. Proc Natl Acad Sci U S A 96:9509-14 (1999) doi:10.1073/pnas.96.17.9509
* Zhang C et al. The in vitro characterization of the iterative avermectin glycosyltransferase AveBI reveals reaction reversibility and sugar nucleotide flexibility. J Am Chem Soc 128:16420-1 (2006) doi:10.1021/ja065950k
